Reaction: Phenylalanyl-Leucyl-Aspartate [side 1] = Phenylalanyl-Leucyl-Aspartate [side 2]
Mass and charge balanced. Transport between compartments.

The same reaction in each source database:
- BiGG: Phenylalanyl-Leucyl-Aspartate [model boundary] = Phenylalanyl-Leucyl-Aspartate [extracellular]

Names: Exchange of PheLeuAsp

Source identifiers: BiGG EX_pheleuasp_e
MetaNetX MNXR157019
